Ortholog: DNA (cytosine-5)-methyltransferase 1
KEGG ortholog K00558
Symbol: DNMT1, dcm
EC: 2.1.1.37

[Reactions catalysed]
  S-Adenosyl-L-methionine + DNA cytosine <=> S-Adenosyl-L-homocysteine + 5-Methylcytosine in DNA (R04858)

[Pathways]
  Cysteine and methionine metabolism (map00270)
  Metabolic pathways (map01100)
  MicroRNAs in cancer (map05206)

[Modules]
  Methionine degradation (M00035)

[Diseases]
  Hereditary sensory and autonomic neuropathy (H00265)
  Autosomal dominant cerebellar ataxia, deafness, and narcolepsy (H02940)

[Functional classification]
  KEGG Orthology (KO) > Brite Hierarchies > Protein families: genetic information processing > Transcription factors
  KEGG Orthology (KO) > Brite Hierarchies > Protein families: genetic information processing > DNA replication proteins
  KEGG Orthology (KO) > Brite Hierarchies > Protein families: genetic information processing > Chromosome and associated proteins
  KEGG Orthology (KO) > Brite Hierarchies > Protein families: signaling and cellular processes > Prokaryotic defense system
  Enzymes > 2. Transferases > 2.1  Transferring one-carbon groups > 2.1.1  Methyltransferases > 2.1.1.37  DNA (cytosine-5-)-methyltransferase
  Transcription factors > Eukaryotic type > Zinc finger > CXXC CpG-binding proteins
  DNA replication proteins > Eukaryotic type > DNA Replication Termination Factors > DNA methylation enzymes
  Chromosome and associated proteins > Eukaryotic type > Heterochromatin formation proteins > Other heterochromatin formation proteins
  Prokaryotic defense system > Restriction and modification system (R-M system) > Type II R-M system > DNA methyltransferases

[Genes in model organisms]
  Homo sapiens (human): DNMT1, DNMT3A, DNMT3B, DNMT3L
  Mus musculus (house mouse): Dnmt1
  Arabidopsis thaliana (thale cress): CMT3, CMT1, AT4G08990, MEE57, DMT2, CMT2, MET1
  Escherichia coli K-12 MG1655: dcm
  Bacillus subtilis subsp. subtilis 168: ydiO, ydiP, mtbP
  Rattus norvegicus (rat): Dnmt1
  Danio rerio (zebrafish): dnmt1
  Oryza sativa japonica (Japanese rice): CMT1, MET1, 4338140, CMT3
  Synechocystis sp. PCC 6803: slr0214

[Cross-references]
  COG: COG0270
  GO: 0003886

[References]
  Ponger L and Li WH. Evolutionary diversification of DNA methyltransferases in eukaryotic genomes. Mol Biol Evol 22:1119-28 (2005) doi:10.1093/molbev/msi098
  Pradhan M et al. CXXC domain of human DNMT1 is essential for enzymatic activity. Biochemistry 47:10000-9 (2008) doi:10.1021/bi8011725
  Militello KT et al. Conservation of Dcm-mediated cytosine DNA methylation in Escherichia coli. FEMS Microbiol Lett 328:78-85 (2012) doi:10.1111/j.1574-6968.2011.02482.x
